Organism: Bos taurus
Type: enzyme
General function: Involved in G-protein coupled receptor activity
Specific function: Receptor for all-trans- and 11-cis-retinal. Binds preferentially to the former and may catalyze the isomerization of the chromophore by a retinochrome-like mechanism.

Associated metabolites:
Retinal; 11-cis-Retinaldehyde

Protein: RPE-retinal G protein-coupled receptor (gene RGR, UniProt P47803, BMDBP02678)